# G protein-coupled receptor 146
KEGG ortholog K08431
Symbol: GPR146

Functional classification:
- KEGG Orthology (KO) > Brite Hierarchies > Protein families: signaling and cellular processes > G protein-coupled receptors
- G protein-coupled receptors > Rhodopsin family > Others > Orphan GPCRs / unclassified GPCRs

Genes in model organisms:
- Homo sapiens (human): GPR146
- Mus musculus (house mouse): Gpr146
- Rattus norvegicus (rat): Gpr146
- Danio rerio (zebrafish): gpr146

References:
- Yosten GL et al. Evidence for an interaction between proinsulin C-peptide and GPR146. J Endocrinol 218:B1-8 (2013) PMID:23980258
